alpha-acetyl-gamma-(beta-indolyl)methyltetramate (cpd33509) in ModelSEED biochemistry

formula C15H13N2O3, charge -1, mass 269.279; SMILES C/C([O-])=C1/C(=O)N[C@@H](Cc2c[nH]c3ccccc23)C1=O; InChIKey ADTDXFWSOBUFSD-OEMOTLHWSA-M

Synonyms: alpha-acetyl-gamma-(beta-indolyl)methyltetramic acid; cAATrp; cyclo-acetoacetyl-L-tryptophan

MetaCyc CPD-17072; ChEBI 167552

Formed in:
- ATP + L-Tryptophan + Acetoacetyl-ACP <=> PPi + AMP + 2 H+ + ACP + alpha-acetyl-gamma-(beta-indolyl)methyltetramate (rxn46796)
- Acetyl-CoA + L-Tryptophan + Malonyl-CoA <=> H2O + 2 CoA + CO2 + alpha-acetyl-gamma-(beta-indolyl)methyltetramate (rxn56194)
Consumed in:
- DMAPP + alpha-acetyl-gamma-(beta-indolyl)methyltetramate => PPi + beta-Cyclopiazonate (rxn41499)